Organism: Homo sapiens

Steps in order:

(1) 2 acetyl-CoA ↔ acetoacetyl-CoA + coenzyme A
Equation: 2 acetyl-CoA <=> coenzyme A + acetoacetyl-CoA
Location: cytosol
Enzyme or catalyst: 3-ketoacyl-CoA thiolase, peroxisomal (ACAA1) [peroxisome] | cytosolic acetyl-CoA acetyltransferase | mitochondrial acetyl-CoA acetyltransferase; activated by Na+; activated by K+ | trifunctional enzyme beta subunit, mitochondrial precursor (HADHB) [mitochondrion] (EC 2.3.1.9)
Where:
  cytosolic acetyl-CoA acetyltransferase = complex of 4 acetyl-CoA acetyltransferase (ACAT2)
  mitochondrial acetyl-CoA acetyltransferase = complex of 4 acetyl-CoA acetyltransferase monomer (ACAT1)
References, PMID: 15733928, 17371050
Leads to: step 2

(2) acetoacetyl-CoA + acetyl-CoA + H2O → (S)-3-hydroxy-3-methylglutaryl-CoA + coenzyme A + H+
Equation: H2O + acetyl-CoA + acetoacetyl-CoA -> coenzyme A + H+ + (S)-3-hydroxy-3-methylglutaryl-CoA
Location: cytosol
Enzyme or catalyst: hydroxymethylglutaryl-CoA synthase | mitochondrial hydroxymethylglutaryl-CoA synthase (HMGCS2) [mitochondrial matrix] (EC 2.3.3.10)
Where:
  (S)-3-hydroxy-3-methylglutaryl-CoA = (3S)-3-hydroxy-3-methylglutaryl-CoA
  hydroxymethylglutaryl-CoA synthase = complex of 2 cytoplasmic hydroxymethylglutaryl-CoA synthase (HMGCS1)
References, PMID: 7913309, 7893153
Leads to: step 3

(3) (S)-3-hydroxy-3-methylglutaryl-CoA → acetoacetate + acetyl-CoA
Equation: (S)-3-hydroxy-3-methylglutaryl-CoA -> acetyl-CoA + acetoacetate
Location: cytosol
Enzyme or catalyst: Probable 3-hydroxymethyl-3-methylglutaryl-CoA lyase 2 (HMGCLL1) | HL (EC 4.1.3.4)
Where:
  HL = complex of 2 HL (HMGCL)
References, PMID: 8027038
Leads to: step 4, step 5

(4) (R)-3-hydroxybutanoate + NAD+ ↔ acetoacetate + NADH + H+
Equation: (R)-3-hydroxybutanoate + NAD+ <=> NADH + H+ + acetoacetate
Location: cytosol
Enzyme or catalyst: BDH | 3-hydroxybutyrate dehydrogenase type 2 (BDH2) (EC 1.1.1.30)
Where:
  BDH = complex of 4 BDH (BDH1)
References, PMID: 1639787, 16380372

(5) acetoacetate + H+ → acetone + CO2
Equation: H+ + acetoacetate -> acetone + CO2
Location: cytosol
Enzyme or catalyst: acetoacetate decarboxylase (MONOMER-12921) (EC 4.1.1.4)
References, PMID: 4624981

Members (11): ACAA1, ACAT1, ACAT2, BDH1, BDH2, HADHB, HMGCL, HMGCLL1, HMGCS1, HMGCS2, MONOMER-12921

These steps make up the pathway: ketogenesis
HumanCyc (Pathway Commons 12) PWY66-367

This pathway describes the synthesis of acetoacetate, D-2-hydroxybutyrate and acetone, which are collectively known as ketone bodies. Ketogenesis occurs primarily in the mitochondrial matrix of liver cells and is important for providing metabolic fuel for peripheral tissues, especially cardiac muscle and skeletal muscle under exertion. The brain normally uses only glucose as its energy source, but during starvation or glucose dysregulation ketone bodies serve as its primary fuel as fatty-acids can not pass the blood-brain barrier. Ketogenesis is the last step of lipid energy metabolism, a superpathway linking dietary lipids and adipose triglycerides to the TCA cycle and the respiratory chain. This pathway has three highly regulated control points, adipocyte lipolysis, mitochondrial fatty acid entry, and HMGCoA synthase (PMID 14769483) Acetoacetate is formed in three reactions: condensation of two molecules of acetyl-CoA by acetyl-CoA tranferase working in the reverse direction from its function as the final step in beta oxidation (PMID 17371050); condensation of acetoacetyl-CoA with a third acetyl-CoA by HMG-CoA synthase (PMID 10031425); and degradation of HMG-CoA to acetoacetate by HMG-CoA lyase (PMID 8027038). Acetoacetate, a β-keto acid, undergoes spontaneous decarboxylation to acetone. The liver releases acetoacetate and D-3-hydroxybutyrate from mitochondria, via ensg00000155380-monomer, into the bloodstream for distribution to peripheral tissues and brain where ketone body utilization occurs (PMID 18668440). In a potentially life-threatening complication of diabetes mellitus (ketoacidosis) accumulation of these acids can lower blood pH beyond the normal buffering capacity and reduces the ability of hemoglobin to bind oxygen (PMID 20491249). Also when acetoacetate is produced faster than it can be metabolized, a buildup of acetone results, giving the breath of diabetics with poorly controlled glucose levels a characteristic sweet smell (PMID 9727714). Under normal conditions the acetyl-CoA starting material for ketogenesis is generated by beta-oxidation of fatty acids derived from triacylglycerols (TAG) which are metabolized in adipose tissue under the control of hs01328-monomer (PMID 12364542). This is balanced with gluconeogenesis I, by directing oxaloacetate out of mitochondria to the cytosol so that acetyl-CoA flux is shifted away from the pwy-5690, which requires oxaloacetate, and towards ketogenesis (PMID 1196305). During starvation when TAG stores are reduced, certain amino acids can enter the ketogenesis pathway at different points; ile (at acetyl-CoA), phe and tyr (at acetoacetyl-CoA), leu (at HMG-CoA) and lys and trp (at acetoacetate).
References, PMID: 10031425, 1196305, 9727714, 20491249, 18668440, 12364542, 8027038, 17371050, 14769483